ITGAM: innate immunity interactions
Curated in InnateDB. Organism: Homo sapiens.

- CD14 interacts with ITGAM (physical association). fluorescent resonance energy transfer, monocyte, PMID 11745332
- Complex of 3 interactors (physical association). solid phase assay, PMID 18025226
- Complex of 3 interactors (physical association; ITGAM dna). anti bait coimmunoprecipitation, monocyte, peripheral blood, PMID 18083624
- Complex of 3 interactors (physical association; ITGAM dna). enzyme linked immunosorbent assay, PMID 12208882
- Complex of 3 interactors (physical association; ITGAM dna). enzyme linked immunosorbent assay, PMID 16985175
- ITGAM interacts with BCAP31 (physical association; ITGAM dna). anti bait coimmunoprecipitation, neutrophil, blood, PMID 15294914; enzyme linked immunosorbent assay, PMID 15294914; affinity chromatography technology, PMID 15294914
- ITGAM interacts with CEACAM8 (physical association). coimmunoprecipitation, eosinophil, peripheral blood, PMID 18056392
- ITGAM interacts with SP1 (transcriptional regulation; ITGAM dna). electrophoretic mobility supershift assay, myeloblast, promyelocytic leukemia cell line, PMID 9295357
- ITGAM interacts with SP3 (transcriptional regulation; ITGAM dna). electrophoretic mobility supershift assay, myeloblast, promyelocytic leukemia cell line, PMID 9295357
- ITGAM interacts with SPI1 (physical association; ITGAM dna). unspecified method, PMID 8096519; electrophoretic mobility supershift assay, monocyte, histiocytic lymphoma cell, PMID 17203216; chromatin immunoprecipitation assay, promyelocytic leukemia cell line, PMID 19747912; electrophoretic mobility supershift assay, promyelocytic leukemia cell line, PMID 19747912; chromatin immunoprecipitation assay, monocyte, histiocytic lymphoma cell, PMID 21402070
- ITGAM interacts with SPI1 (transcriptional regulation; ITGAM dna). electrophoretic mobility supershift assay, monocyte, histiocytic lymphoma cell, PMID 8095266
- ITGAM physically interacts with IRAK1 (physical interaction). coimmunoprecipitation, monocyte, peripheral blood, PMID 11701612
- ITGAM physically interacts with SPI1 (physical interaction; ITGAM dna). electrophoretic mobility shift assay, PMID 10411939
- ITGB2 interacts with ITGAM (physical association; ITGAM dna). anti bait coimmunoprecipitation, epithelial cell, embryonic kidney cell line, PMID 18209068; fluorescent resonance energy transfer, lymphocyte, chronic myeloid leukemia cell line, PMID 18644795
- VAV1 interacts with ITGAM (physical association; ITGAM dna). chromatin immunoprecipitation assay, promyelocytic leukemia cell line, PMID 19747912; electrophoretic mobility supershift assay, promyelocytic leukemia cell line, PMID 19747912